Proteins-L-Threonines (cpd27990) in ModelSEED biochemistry

formula C4H8NO2R2, charge 1; SMILES *[NH2+][C@H](C(*)=O)[C@@H](C)O

Synonyms: -Thr-; L-threonine residue; L-threonyl; Mitogen-Activated-Protein-Kinase-L-Thr; Pyruvate-phosphate-dikinase-L-threonine; Thr; a [mitogen-activated protein kinase]-L-threonine; a [protein]-L-threonine

MetaCyc Mitogen-Activated-Protein-Kinase-L-Thr, Proteins-L-Threonines, Pyruvate-phosphate-dikinase-L-threonine; ChEBI 30013

Formed in:
- H2O + Protein-N-acetyl-D-glucosamine-L-thr <=> N-acetyl-alpha-D-glucosamine + Proteins-L-Threonines (rxn22217, EC 3.2.1.169)
- H2O + Protein-Phosphothreonines <=> Phosphate + Proteins-L-Threonines (rxn25938, EC 3.1.3.-)
- Phosphate + H+ + Protein-Phosphothreonines <=> PPi + Proteins-L-Threonines (rxn43601, EC 2.7.4.27)
- H2O + Protein-N-acetyl-D-glucosamine-L-thr <=> N-Acetyl-D-glucosamine + Proteins-L-Threonines (rxn57440)
Consumed in:
- UDP-N-acetylglucosamine + Proteins-L-Threonines <=> UDP + H+ + Protein-N-acetyl-D-glucosamine-L-thr (rxn22216, EC 2.4.1.255)
- ADP + Proteins-L-Threonines <=> AMP + H+ + Protein-Phosphothreonines (rxn41780, EC 2.7.11.32)
- ATP + Proteins-L-Threonines <=> ADP + H+ + Protein-Phosphothreonines (rxn47835)
- FAD + Proteins-L-Threonines <=> AMP + H+ + Protein-flavinated-threonines (rxn48468, EC 2.7.1.180)
- ATP + Proteins-L-Threonines <=> PPi + L-threonine-O-adenyl residue (rxn58075)
- H+ + Charged-GLT-tRNAs + Proteins-L-Threonines <=> GLT-tRNAs + a [protein]-3-O-(L-glutamyl)-L-threonine (rxn58125)
- Charged-GLT-tRNAs + Proteins-L-Threonines <=> L-Glutamate + H+ + GLT-tRNAs + a [protein]-dehydrobutyrine (rxn58339)
- Proteins-L-Threonines + S-ubiquitinyl-UAP-E1-L-cysteine <=> L-Cysteine-Desulfurases + a [protein]-3-O-ubiquitinyl-L-threonine (rxn58457)
- Proteins-L-Threonines + S-ubiquitinyl-UCP-E2-L-cysteine <=> L-Cysteine-Desulfurases + a [protein]-3-O-ubiquitinyl-L-threonine (rxn58519)